# Transferred to 2.3.1.176
EC 2.3.1.154
Class: Transferases > Acyltransferases > Transferring groups other than aminoacyl groups

## Comment
  Transferred entry: Propionyl-CoA C2-trimethyltridecanoyltransferase. Now EC 2.3.1.176, propanoyl-CoA C-acyltransferase.

## History
  EC 2.3.1.154 created 2000, deleted 2015
